IL32: innate immunity interactions
Curated in InnateDB. Organism: Homo sapiens.

Cleavage reaction involving IL32 and PRTN3 (protein cleavage; PRTN3 as enzyme, IL32 as enzyme target). protease assay, PMID 16488976
IL32 physically interacts with PRTN3 (physical interaction). surface plasmon resonance, PMID 16488976
ITGAV interacts with IL32 (physical association). enzyme linked immunosorbent assay, PMID 22203669
PXN interacts with IL32 (physical association). enzyme linked immunosorbent assay, PMID 22203669